glycerol and glycerophosphodiester degradation

Source: MetaCyc pathway diagram

Identifier: PWY0-381

Processes:
1. a glycerophosphodiester + H2O => sn-glycerol 3-phosphate + an alcohol + H+
   catalysed by: YPL110C; GlpQ; YPL206C; UgpQ
2. ATP + glycerol <=> ADP + sn-glycerol 3-phosphate + H+
   catalysed by: GlpK2; GlpK1; glycerol kinase; GlpK (needs or is activated by ATP, Mg2+) (inhibited by ADP, sn-glycerol 3-phosphate, Crr, 5'-[p-(fluorosulphonyl)benzoyl]adenosine, adenylyl-imidodiphosphate, β-D-fructose 1,6-bisphosphate)
3. sn-glycerol 3-phosphate + an electron-transfer quinone => an electron-transfer quinol + DHAP
   catalysed by: mGPDH (needs or is activated by FAD, Ca2+); glycerol-3-phosphate dehydrogenase [mitochondrial membrane part]
